MNXR180809: phospholipid: diacylglycerol acyltransferase (18:1(11Z))

Reaction: 1,2-Diacyl-sn-glycerol (1,2-di-(11Z)-octadecenoyl, 18:1(11Z)/18:1(11Z)) + 1-hexadecanoyl,2-(11Z)-octadecenoyl-sn-glycerol 3-phosphate = TG(18:1(11Z)/18:1(11Z)/18:1(11Z)) + 1-hexadecanoyl-sn-glycerol 3-phosphate
Not balanced or not checked.
Compounds:
- 1,2-Diacyl-sn-glycerol (1,2-di-(11Z)-octadecenoyl, 18:1(11Z)/18:1(11Z)) (MNXM145577; biggM:12dgr18111Z18111Z)
- 1-hexadecanoyl,2-(11Z)-octadecenoyl-sn-glycerol 3-phosphate (MNXM145834; biggM:pa16018111Z)
- TG(18:1(11Z)/18:1(11Z)/18:1(11Z)) (MNXM146241; chebi:171447), C57H104O6, charge 0, SMILES CCCCCC/C=C\CCCCCCCCCC(=O)OCC(COC(=O)CCCCCCCCC/C=C\CCCCCC)OC(=O)CCCCCCCCC/C=C\CCCCCC
- 1-hexadecanoyl-sn-glycerol 3-phosphate (MNXM732966; seedM:cpd15327)

The same reaction in each source database:
- ModelSEED rxn35050 (phospholipid: diacylglycerol acyltransferase (18:1(11Z)); R_PLDAGAT18111Z18111Z18111Z1): 1,2-Diacyl-sn-glycerol (1,2-di-(11Z)-octadecenoyl, 18:1(11Z)/18:1(11Z)) + 1-hexadecanoyl,2-(11Z)-octadecenoyl-sn-glycerol 3-phosphate = 1-hexadecanoyl-sn-glycerol 3-phosphate + Triacylglycerol (18:1(11Z)/18:1(11Z)/18:1(11Z))
